Curated chemical-gene interactions, Comparative Toxicogenomics Database
Organism: Homo sapiens

Interactions in context:
- the compound binds to and results in increased activity of CHRM1 protein (PMID 21682298)

Compound: 1-((4-cyano-4-pyridin-2-ylpiperidin-1-yl)methyl)-4-oxo-4H-quinolizine-3-carboxylic acid (MeSH C561237)
